Complement C1 complex, C1ra-C1sa variant
Organism: Mus musculus
Complex Portal accession: CPX-4984
Assembly: Hetero 22-mer

The first component of the classical serum complement system. In the presence of calcium, the C1q complex (CPX-4981) associates with the C1S-C1R-C1R-C1S tetramer. When C1q binds to an activating target, a conformational change triggers the auto-activation of the associated C1R protease (converting the pro-enzyme into an activated form), which activates C1S. C1S then cleaves the Arg-|-Ala bond in complement component C4 to form C4a and C4b, and the Lys(or Arg)-|-Lys bond in complement component C2 to form C2a and C2b. The C1r and C1s genes are duplicated in the mouse: C1ra and C1sa are homologous to the human genes, whereas C1rb and C1sb (CPX-4985) are reported to be expressed exclusively in two male reproductive accessory glands.

Properties: 2xC1R-2xC1S adopts an extended structure in solution in which the two C1R-C1S dimers are linked by a central interaction between the catalytic domains of C1R. Dimer formation is calcium-dependent, with each heterodimer binding a total of six Ca2+, with a single Ca2+ in each domain. It folds to form a more compact structure to bind to the six collagenous stems of the C1q complex.

Gene Ontology: extracellular region (GO:0005576); complement component C1 complex (GO:0005602); serine-type endopeptidase activity (GO:0004252); complement activation, classical pathway (GO:0006958); calcium ion binding (GO:0005509)

Components:
- the complex Complement component C1q complex (CPX-4981), 1 copy
- C1s1 processed chain (Complement C1s-1 subcomponent, UniProt Q8CG14-PRO_0000042194), 2 copies
- C1s1 processed chain (Complement C1s-1 subcomponent, UniProt Q8CG14-PRO_0000042195), 2 copies
- C1ra processed chain (Complement C1r-A subcomponent, UniProt Q8CG16-PRO_0000027581), 2 copies
- C1ra processed chain (Complement C1r-A subcomponent, UniProt Q8CG16-PRO_0000027582), 2 copies

All protein subunits: C1qa, C1qb, C1qc, C1ra, C1s1
EC: 3.4.21.41, 3.4.21.42
Evidence: biological system reconstruction evidence based on inference from background scientific knowledge used in manual assertion (ECO:0005547)
References: PMID 12513694, PMID 6250896, PMID 11527969, PMID 28104818, PMID 29311313, PMID 26489954